# hsa-miR-3654

Organism: Homo sapiens
Source: miRTarBase
Content: experimentally tested microRNA to target interactions; genes are those of the organism named

Weak evidence from HITS-CLIP, PMID 19536157 (1):
- HIPK3 (homeodomain interacting protein kinase 3)

Weak evidence from HITS-CLIP, PMID 23824327 (7):
- FAM174B (family with sequence similarity 174 member B)
- TNRC6B (trinucleotide repeat containing adaptor 6B)
- MSANTD2 (Myb/SANT DNA binding domain containing 2)
- IPO9 (importin 9)
- SAMD5 (sterile alpha motif domain containing 5)
- KSR2 (kinase suppressor of ras 2)
- GPRIN3 (GPRIN family member 3)

Weak evidence from PAR-CLIP, PMID 20371350 (3):
HMGN4, SESN3, SURF6

Weak evidence from PAR-CLIP, PMID 21572407 (2):
H2AZ1, FRS2

Weak evidence from PAR-CLIP, PMID 22012620 (8):
ARL8B, DCAF12L2, DDX6, ESYT2, FRK, NLGN4X, PRKD2, SFT2D2

Weak evidence from PAR-CLIP, PMID 22100165 (1):
MRPL36

Weak evidence from PAR-CLIP, PMID 23446348 (2):
EIF1AX RAP1B

Weak evidence from PAR-CLIP, PMID 23592263 (3):
SECISBP2L, MRPL9, FKBP5

Weak evidence from PAR-CLIP, PMID 24398324 (2):
- PTMA (prothymosin alpha)
- VANGL1 (VANGL planar cell polarity protein 1)

Weak evidence from PAR-CLIP, PMID 26701625 (3):
PTPA, KDM2A, ESYT1

Weak evidence from PAR-CLIP, PMID 27292025 (2):
- SLC38A9 (solute carrier family 38 member 9)
- TMEM184B (transmembrane protein 184B)
